Pathway: galactose metabolism
Organism: Neisseria meningitidis serogroup C

Class: Carbohydrate metabolism

Member: UDP-glucose 4-epimerase, gene galE, UniProt P56986, EC 5.1.3.2
  UDP-alpha-D-glucose = UDP-alpha-D-galactose [RHEA:22168]
  Cofactors: NAD(+)
  Function: Involved in the metabolism of galactose. Plays an essential role in the incorporation of galactose into meningococcal lipopolysaccharide surface molecules, which are important for pathogenesis. Catalyzes the conversion of UDP-galactose (UDP-Gal) to UDP-glucose (UDP-Glc) through a mechanism involving the transient reduction of NAD.
